Protein: set7
Species: Schizosaccharomyces pombe
Database: Gene Ontology annotations (PomBase)
Regulator gene: SPCC297.04c, histone lysine methyltransferase Set7

Targets (3):
- hht1 (SPAC1834.04), histone H3 h3.1: target of histone H3K37 methyltransferase activity, direct assay, PMID 30773398
- hht3 (SPBC1105.11c), histone H3 h3.3: target of histone H3K37 methyltransferase activity, direct assay, PMID 30773398
- hht2 (SPBC8D2.04), histone H3 h3.2: target of histone H3K37 methyltransferase activity, direct assay, PMID 30773398
